Pathway figure: Proposed biosynthetic pathway to chilenine (93)
Paper: The chemistry of isoindole natural products. Klaus Speck, et al. Beilstein J Org Chem. 2013;9:2048-2078. PMC3817534, SF11
